Reaction: NAD+ + Urocortisol <-> NADH + H+ + 11beta,17alpha,21-Trihydroxy-5beta-pregnane-3,20-dione (SABIO-RK)